Autoinducer-2 ABC transporter complex
Organism: Escherichia coli K-12
Complex Portal accession: CPX-4315
Also called: LuxS-regulated transporter complex; LsrACDB complex
Assembly: Heteropentamer

ABC transporter complex involved in autoinducer 2 (AI-2, (2R,4S)-2-methyltetrahydrofuran-2,3,3,4-tetrol, CHEBI:44800) import, small hormone-like organic molecules required for bacterial cell-to-cell communication. Member of the ATP-binding cassette (ABC) superfamily of transporters, prokaryote-type (PK-type) subfamily. Population-based multi-cellularity, has been termed quorum sensing. Extracellular AI-2 activity peaks during the mid- to late-exponential phase and rapidly decreases during entry into the stationary phase. The disappearance of extracellular AI-2 activity is due to its import by this complex.

Properties: ATP-binding cassette (ABC) transporters are integral membrane proteins that actively transport molecules across the lipid membrane against a concentration gradient, using the energy derived from the hydrolysis of ATP. ABC transporters are composed of two transmembrane domains (TMDs) which are the integral membrane proteins and two nucleotide binding domain (NBDs) proteins associated with the TMDs on one side of the membrane. The TMDs form the transport channel and consist of several membrane-spanning alpha-helices. The NBDs bind and hydrolyse ATP. ATP binding induces conformational changes in the NBDs, forcing them into closer contact and forming the characteristic nucleotide sandwich dimer. This then causes a conformational change in the TMDs which results in the opening of the transport channel. The PK-type ABC transporters are importers that require additional periplasmic binding proteins to recruit substrates from the extracellular space and deliver them to the core transporter. Typically each component in PK-type ABC transporters is a separate protein, arising from an individual gene in an operon coding for the complete transporter.

Gene Ontology: autoinducer AI-2 transmembrane transport (GO:1905887); ATP-binding cassette (ABC) transporter complex, substrate-binding subunit-containing (GO:0055052); ATPase-coupled transmembrane transporter activity (GO:0042626); ATP binding (GO:0005524); quorum sensing (GO:0009372); membrane (GO:0016020)

Components:
- lsrD (Autoinducer 2 import system permease protein LsrD, UniProt P0AFS1), 1 copy
- lsrB (Autoinducer 2-binding protein LsrB, UniProt P76142), 1 copy
- lsrA (Autoinducer 2 import ATP-binding protein LsrA, UniProt P77257), 2 copies
- lsrC (Autoinducer 2 import system permease protein LsrC, UniProt P77672), 1 copy

Ligands: Autoinducer 2 (AI-2, (2R,4S)-2-methyltetrahydrofuran-2,3,3,4-tetrol, CHEBI:44800)
EC: 7.6.2.13
Evidence: biological system reconstruction evidence based on inference from background scientific knowledge used in manual assertion (ECO:0005547)
References: PMID 15601708, PMID 17557827, PMID 18634750